# APLP2
Organism: Homo sapiens
Protein name: Amyloid beta precursor like protein 2

Ligands in cell-cell communication lists:
HLA-A (HLA class I histocompatibility antigen, A alpha chain): listed by CellTalkDB, Cellinker (via LIANA), LIANA consensus, LRdb, NicheNet v2, OmniPath ligrecextra, Ramilowski 2015, connectomeDB2020, iTALK; plasma membrane ligand; literature supported; PMID 19184004
PCSK9 (Proprotein convertase subtilisin/kexin type 9): listed by CellTalkDB, LIANA consensus, NicheNet v2; PMID 28495363
APP (Amyloid-beta precursor protein): listed by CellTalkDB, ConnectomeDB2025; PMID 19126676